Candidate Homo sapiens genes, from OCR of the figure and alias matching: TRAF4, ICAM1, SKI

Caption: Role of ROS in TNF-α induced endothelial dysfunction. At least four sources of ROS exist in TNF-α treated endothelial cells: the NADPH oxidase, the mitochondria, the XO and the eNOS. The binding of TNF-α to its receptor: 1. induces PKC phosphorylate p47phox and phosphorylated p47phox to recruit adaptor protein TRAF4. The p47phox-TRAF4 complex translocates to the membrane and activated NADPH oxidase; 2. induces mitochondrial ROS formation through ceramide-CAPK or caspase 8 ; 3. activates ASMase then through creamide-CAPK-JNK pathway to activate XO ; 4. activates NSMase then through PI3K–AKT or Sphingosine 1 phosphate (Sph1p) receptor to regulate eNOS resulting in NO production .TNF-α induced ROS may exert a variety of effects including causing direct injury to lipid membranes, proteins, glucose, LDL, enzymes, DNA. ROS also acts as a second messenger to induce RAGE, IL-8, ET-1, E-selectin, ICAM-1, VCAM-1 expression and induces cytokine signaling, caspase activation, cytochrome c release, NF-κB activation, mitochondrial membrane potential changes etc. Collectively, these events contribute to TNF-α induced endothelial activation, injury and dysfunction.
Paper: Role of Reactive Oxygen Species in Tumor Necrosis Factor-alpha Induced Endothelial Dysfunction. Xiuping Chen, et al. Curr Hypertens Rev. ;4(4):245-255. PMC2886300, F2
Pathway figure: Role of ROS in TNFA induced endothelial dysfunction
